Pathway figure: Synthesis of nitric oxide (NO) by endothelial cells
Paper: Endothelial Dysfunction in Chronic Kidney Disease, from Biology to Clinical Outcomes: A 2020 Update. Stefanos Roumeliotis, et al. J Clin Med. 2020 Aug;9(8):2359. PMC7465707, F1

Caption: Synthesis of nitric oxide (NO) by endothelial cells. NO is released by the action of endothelial NO synthase (eNOS) on its substrate, L-arginine. For this reaction, several cofactors, such as tetrahydrobiopterin (BH4), oxygen (O2), and nicotinamide adenine dinucleotide phosphate (NADPH) are required. eNOS is activated by calcium-dependent and -independent pathways. Intracellular Ca is increased as a response to the function of NO agonists (including acetylcholine (Ach), bradykinin (BK), adenosine triphosphate (ATP), and adenosine diphosphate (ADP), serotonin, thrombin, and histamine) or by influx into the endothelial cell following the opening of the store-operated calcium channel (SOC) and other calcium permeable channels in the plasma membrane. Ca binds to calmodulin, and this complex dissociates eNOS from the inhibitor caveolin-1, located in the caveolae. eNOS can also be activated by the calcium-independent pathway of post-translational phosphorylation, which is triggered as a response to shear stress and the function of growth factors and hormones. After NO is generated, it diffuses across the membrane of smooth muscle cells and activates the guanylyl cyclase (sGC), which catalyzes the reaction from guanosine triphosphate (GTP) to cyclic guanosine monophosphate cyclic guanosine monophosphate (cGMP). The effect of this reaction is the transportation of calcium out of the cell, which downregulates the activity of myosin light chain kinase (MLCK), causing relaxation of the vascular smooth muscle cell. Abbreviations: Ach, acetylcholine; ADP, adenosine diphosphate; ATP, adenosine triphosphate; BH4, tetrahydrobiopterin; BK, bradykinin; Ca, calcium; cGMP, cyclic guanosine monophosphate; eNOS, endothelial NO synthase; GTP, guanosine triphosphate; MLCK, myosin light chain kinase; NADPH, nicotinamide adenine dinucleotide phosphate; NO, nitric oxide; O2, oxygen; R, receptor; sGC, guanylyl cyclase; SOC, the store-operated calcium channel.
